PLXNC1 (Homo sapiens): relations recorded in Comparative Toxicogenomics Database
Pathway Commons computed the links between genes from records about chemicals. Many just mean that two genes share a chemical or a treatment in the cited papers.

PLXNC1 has its expression controlled by NOG [PMID 27188386].
PLXNC1 is affected by 3,3',5-triiodo-L-thyronine [PMID 23397585]; 4,4'-sulfonyldiphenol [PMID 27685785]; Aflatoxin B2 alpha [PMID 30157460]; Arsenic [PMID 25304211]; Arsenic Trioxide [PMID 15761015]; FR900359 [PMID 37730182]; N(alpha)-methyl-L-tryptophan [PMID 31054353]; S-(1,2-dichlorovinyl)-L-cysteine [PMID 35811015]; aflatoxin B1 [PMID 20106945, 22100608, 27153756, 30157460]; aflatoxin M1 [PMID 30928695]; aldehyde [PMID 25014914]; all-trans-retinoic acid [PMID 21934132, 23724009, 33167477]; arsenite(3-) [PMID 23974009]; belinostat [PMID 26272509, 27188386]; benzo[a]pyrene [PMID 20064835, 20106945, 21632981, 27901495, 30157460, 32234424]; bis(2-ethylhexyl) phthalate [PMID 31163220]; bisphenol A [PMID 27685785, 31601247]; butanal [PMID 26079696]; calcitriol [PMID 26485663]; cyclosporin A [PMID 20106945, 27989131]; dorsomorphin [PMID 27188386]; entinostat [PMID 26272509, 27188386]; ethyl methanesulfonate [PMID 23649840]; fulvestrant [PMID 31601247]; leflunomide [PMID 28988120].
PLXNC1 is affected by mercury dibromide [PMID 26272509, 27188386]; methyl methanesulfonate [PMID 23649840]; methylmercury chloride [PMID 28001369]; ozone [PMID 26035830]; p-chloromercuribenzoic acid [PMID 26272509, 27188386]; panobinostat [PMID 26272509, 27188386]; paracetamol [PMID 29067470]; pentanal [PMID 26079696]; perfluorononanoic acid [PMID 32588087]; phenylmercury acetate [PMID 26272509, 27188386]; progesterone [PMID 20864642]; quercetin [PMID 21632981]; rotenone [PMID 29955902]; silicon dioxide [PMID 19073995, 34973136]; sodium dodecyl sulfate [PMID 31734321]; sunitinib [PMID 31533062]; thimerosal [PMID 27188386]; trichostatin A [PMID 24935251, 26272509, 27188386]; triclosan [PMID 30510588]; urethane [PMID 28818685]; valproic acid [PMID 23179753, 24383497, 26272509, 27188386, 28001369, 29154799]; vorinostat [PMID 26272509, 27188386].